CD40 LIGAND: pathway-derived functional interactions
Reactome functional interaction network. Organism: Homo sapiens.

CD40 LIGAND acts on [activation] MAP3K1, MAP4K4.
CD40 LIGAND is functionally linked, without direction, to [same complex, shared input] CD40, TRAF3, TRAF6.